Regulation of MAPK, PI3K-AKT, and G2-M checkpoint by members of the family miR-125 and members of miR-let-7c~99a, miR-125a~let-7e~99b, miR-100~let-7a-2, and miR-206~133b clusters in cervical cancer
Families of microRNAs Expressed in Clusters Regulate Cell Signaling in Cervical Cancer. Luis Steven Servín-González, et al. Int J Mol Sci. 2015 Jun;16(6):12773-12790. PMC4490472, Figure 1

Regulation of MAPK, PI3K-AKT, and G2-M checkpoint by members of the family miR-125 and members of miR-let-7c~99a, miR-125a~let-7e~99b, miR-100~let-7a-2, and miR-206~133b clusters in cervical cancer. MAPK cell signaling is triggered by MEK-1 activation via TRIB2 and HOXA1 conducing to ERK1/2 phosphorylation, thereby provoking apoptosis reduction and inducing proliferation, migration, and invasion. This pathway is regulated by downregulation of TRIB2 and HOXA1 by the family miR-99 clustered in miR-let-7c~99a, miR-125a~let-7e~99b, and miR-100~let-7a-2. The members of these clusters are diminished in cervical cancer. MST2 inhibits Raf-1 and activates LAST2/YAP, reducing Ras-MEK-ERK activation, thus diminishing proliferation and inducing apoptosis, respectively. The oncomiR-133b from the cluster miR-133b~206 inhibits the tumor suppressor MST2. As well as CDC42 and RhoA that in turn inactivates Plexin B1 and PTEN increasing PI3K-PDK1-AKT-mTOR signaling, thus augmenting translation. MiR-125a from the cluster miR-125a~let-7e~99b counteracts the effect of miR-133b through the downregulation of PIK3CD, inhibiting PI3K-PDK1-AKT-mTOR signaling. The family miR-99 reduces mTOR protein expression, having an opposite effect to the miR-206~133b cluster. The cell cycle is arrested by DNA damage via ATM and ATR activation consecutively by the activation of Chk1/2 blocking CDC25 hampering CDK1 stopping transition from G2 to M. ATM and ATR prevent Bora activation conducing to Aurora A, PlK1 and MDM2 inactivation, thereby stabilizing p53 and activating miR-34 family transcription. Also, p53 is activated directly by Chk1/2, ATR, and ATM. In cervical cancer PlK1 is upregulated because miR-100 from the cluster miR-100~let-7a-2 is downregulated, promoting MDM2 increase and contributing to p53 decrease, with a concomitant miR-34 family shrink increasing protein translation, proliferation, and apoptosis reduction. In bold are the miRNAs with effect on genes with validated experimental data.

Text mining of the figure suggests these Homo sapiens genes: ATR, ATM, BORA, AURKA, CDC42, RHOA, MIR9-2, MDM2, PLK1, CDK1, PDK1, MTOR, TRIB2
